CDA (cytidine deaminase)
Signalling relations curated in SPIKE. Organism: Homo sapiens.

Interacts with: KPNA5 (IP) [PMID 16713569]; KPNA6 (IP) [PMID 16713569]